Candidate Homo sapiens genes, from OCR of the figure and alias matching: POMC, PRKAR1A, PRKAR1B, PRKAR2A, PRKAR2B, PRKACA, PRKACB, PRKACG, CREB1, CREB3, CREB5, CREB3L1, CREB3L2, CREB3L3, CREB3L4, CREM, ATF1, ATF2, ATP8A2, ADCY1, ADCY2, ADCY3, ADCY4, ADCY5, ADCY6, ADCY7, ADCY8, ADCY9, ADCY10, ALDH7A1, PDE2A, PDE9A, PDE10A, PDE11A, PDE1A, PDE1B, PDE1C, PDE3A, PDE3B, PDE4A, PDE4B, PDE4C, PDE4D, PDE6A, PDE6B, PDE6C, PDE7A, PDE7B, PDE8A, PDE8B, APRT, MFAP1, ARMC5

Caption: Alteration of protein kinase A (PKA) pathway and ARMC5 in bilateral adrenal hyperplasia. (A) In normal adrenocortical cells, ACTH activates the MC2R receptor, leading to the activation of the Gα subunits of the G protein. The latter activates the adenylate cyclase (AC), which converts the ATP in cAMP. The phosphodiesterases (PDE) inactivates cAMP in AMP. The regulatory (R) subunits of the PKA bind the cAMP, leading to the release of the catalytic (C) subunits. The catalytic subunits phosphorylate their targets, including the cAMP Response Element-Binding protein (CREB), which activates genes involved in steroidogenesis. ARMC5 blocks the cell cycle in G1 phase and induces apoptosis. ARMC5 is degraded by Culin3. (B) In PPNAD and iMAD, the PKA pathway is activated by (1) mutations in the regulatory subunit R1α of PKA, (2) mutations in phosphodiesterases genes, and (3) duplication of the catalytic subunit Cα have also been described. (C) In PBMAH, the PKA pathway is activated by (1) ACTH locally produced by clusters of corticotropin adrenal cells, (2) mutations in the gene coding for MC2R, (3) mutations in gene GNAS coding for Gα, (4) aberrant expression of G-coupled protein receptors, (5) mutations in phosphodiesterase genes, (6) duplication of the catalytic subunit Cα, and (7) ARMC5 mutations, which lead to the activation of the cell cycle and the loss of apoptosis. Moreover, some mutations prevent its binding to Culin3 and its subsequent degradation. In addition, ARMC5 decreases the PKA activity.
Paper: Bilateral Adrenal Hyperplasia: Pathogenesis and Treatment. Benjamin Chevalier, et al. Biomedicines. 2021 Oct;9(10):1397. PMC8533142, F1
Pathway figure: Bilateral Adrenal Hyperplasia: Pathogenesis and Treatment
